A human disease entry

Name of this disease: Autoimmune hepatitis
KEGG disease H01685
Category: Digestive system disease

Autoimmune hepatitis (AIH) is a chronic inflammatory liver disorder with an etiology that remains unclear. The pathogenesis may be a result of alterations in immune tolerance, a genetic predisposition and environmental conditions, which in collaboration induce a T-cell-mediated attack on liver antigens, leading to necro-inflammation and liver damage. AIH has marked female predilection. AIH can present at all ages, but the two peak ages of incidence are in childhood or adolescence and at around 40 years of age. Trademark biochemical/serological characteristics of AIH are elevated aminotransferase levels, positivity for autoantibodies and increased IgG. A histological picture of interface hepatitis is typical of AIH. The value of immunosuppressive therapy with glucocorticoids, alone or in combination with azathioprine, was well documented in numerous studies of AIH.

Classification
- Human diseases in ICD-11 classification > 13 Diseases of the digestive system > Diseases of liver > DB96  Autoimmune liver disease

Comment
- Patients seropositive for ANA and/or anti-smooth muscle autoantibodies (SMA) have AIH type-1 whereas those presenting with positivity for anti-liver kidney type-1 autoantibody (anti-LKM-1) or anti-liver cytosol type-1 (anti-LC-1) have AIH type-2.

Cross-references
- ICD-11: DB96.0
- MeSH: D019693

References
- Liberal R and Grant CR. Cirrhosis and autoimmune liver disease: Current understanding. World J Hepatol 8:1157-1168 (2016) doi:10.4254/wjh.v8.i28.1157
- Feld JJ et al. Autoimmune hepatitis: effect of symptoms and cirrhosis on natural history and outcome. Hepatology 42:53-62 (2005) doi:10.1002/hep.20732
